Organism: Homo sapiens

Regulation collected from pathway and interaction resources:
1. AR (Androgen receptor) regulates transcription of [this gene product] [HTRIdb; PMID 20610535]
2. FOXP3 (Forkhead box protein P3) regulates transcription of [this gene product] [HTRIdb; PMID 20554955]

Intercellular roles and location: ecm, extracellular, intracellular, secreted

Target: CHI3L2
Identifier: Q15782
Protein name: Chitinase-3-like protein 2